Type: protein
Organism: Homo sapiens

Curated causal relations that act on it:
SMURF1 (E3 ubiquitin-protein ligase SMURF1) acts, with unknown effect, on [this protein] by ubiquitination.
  Evidence (PMID 20804422; in vitro): Recombinant proteins were used to profile substrate ubiquitination by the Smurf1 ubiquitin ligase on a global scale using protein microarrays. T Proteins ubiquitinated on the protein microarray were confirmed as potential substrates of the Smurf1 activity using an off chip in vitro ubiquitination assay.

Regulated entity: OTUD6B
Identifier: Q8N6M0
Protein name: Deubiquitinase OTUD6B